Schematic model of the regulation of the ASK1/P38 signal pathway by Trx-1
Thioredoxin-1 Protects Bone Marrow-Derived Mesenchymal Stromal Cells from Hyperoxia-Induced Injury In Vitro. Lei Zhang, et al. Oxid Med Cell Longev. 2018;2018:1023025. PMC5828533, Figure 8

A schematic model of the regulation of the ASK1/P38 signal pathway by Trx-1. (a) The Trx-1 system contains NADPH, TrxR-1, and Trx-1. The oxidized Trx-1 (inactive form) is transformed to the active and reduced form of Trx-1 by receiving electrons from NADPH coenzyme in the presence of TrxR-1. Prxs reduce H2O2 to H2O using electrons from the active Trx-1. The active Trx-1 also regulates redox signals by reducing many other target proteins with disulfide bonds. ASK1 constantly forms an inactive complex with reduced Trx-1 under normoxic conditions. (b) Exposure of BMSCs to hyperoxia leads to elevated ROS and H2O2 production, which leads to oxidative stress. However, oxidized Trx-1 is dissociated from ASK1 in response to oxidative stress and subsequent activation of ASK1. Activated ASK1 in turn activates the p38 pathway and induces various cellular responses, including cell apoptosis and differentiation inhibition. Trx-1 overexpression promoted BMSC survival under hyperoxic conditions through elevation of antioxidant activities, reduction of ROS and H2O2 generation, and subsequent inhibition of the ASK1/P38 signaling pathway.
